SBML model, repository sybila/biodivine-boolean-models: Signal Transduction in Fibroblasts (part 2 of 4)

Publication: PMID 18250321

This model represents a set of generic, commonly expressed receptor signaling pathways, including EGFR, G-protein-coupled receptor (alpha i, alpha q, alpha 12/13, and alpha s ligands), integrin, and stress pathways.

- Src: symbol S_99; in cytosol; initial 0; levels 0-1. v-src avian sarcoma (Schmidt-Ruppin A-2) viral oncogene homolog [Homo sapiens(human)]
- Raf_Rest: symbol S_100; in cytosol; initial 0; levels 0-1
- MKK3: symbol S_101; in cytosol; initial 0; levels 0-1. Mitogen-activated protein kinase kinase 3 [Homo sapiens(human)]
- PTPPEST: symbol S_102; in cytosol; initial 0; levels 0-1
- RhoGDI: symbol S_103; in cytosol; initial 0; levels 0-1
- PTEN: symbol S_104; in cytosol; initial 0; levels 0-1. Phosphatase and tensin homolog Also known as: Phosphatidylinositol 3,4,5-trisphosphate 3-phosphatase and dual-specificity protein phosphatase PTEN UniProt ID: P60484
- Raf: symbol S_105; in cytosol; initial 0; levels 0-1. Zinc fingers and homeoboxes 2 [Homosapiens (human)] Uniprot ID: P04049
- MKK7: symbol S_106; in cytosol; initial 0; levels 0-1. Mitogen-activated protein kinase kinase 7 UniProt ID: O14733
- Cbp: symbol S_107; in cytosol; initial 0; levels 0-1. membrane-anchored scaffold protein for Csk
- Crk: symbol S_108; in cytosol; initial 0; levels 0-1. v-crk sarcoma virus CT10 oncogene homolog Uniprot ID: P07333 Gene Name: CRK
- CaMKK: symbol S_109; in cytosol; initial 0; levels 0-1
- Palpha_iR: symbol S_110; in cytosol; initial 0; levels 0-1
- ARF: symbol S_111; in cytosol; initial 0; levels 0-1. ADP ribosylation factor family of GTP-binding proteins
- SHP2: symbol S_112; in cytosol; initial 0; levels 0-1. Tyrosine-protein phosphatase non-receptor type 11 UniProt ID: Q06124 Gene Name: PTPN11
- Shc: symbol S_113; in cytosol; initial 0; levels 0-1. Src homology 2 domain containing transforming protein 1 UniProt ID:P29353 Gene Name: SHC1 Gene ID: 6464
- Tiam: symbol S_114; in cytosol; initial 0; levels 0-1. Uniprot ID: Q13009
- alpha_qR: symbol S_116; in cytosol; initial 0; levels 0-1
- Palpha_qR: symbol S_117; in cytosol; initial 0; levels 0-1
- Ras: symbol S_118; in cytosol; initial 0; levels 0-1. Ras-like Protein UniProt Accession ID: P0CQ42
- Ca: symbol S_119; in cytosol; initial 0; levels 0-1. Calcium Ion PubChem ID:
- Gai: symbol S_120; in cytosol; initial 0; levels 0-1. Guanine nucleotide binding protein (G protein) alpha
- IP3: symbol S_121; in cytosol; initial 0; levels 0-1. There are three forms of IP3: Inositol-trisphosphate 3-kinase A, UniProt ID: P23677 (activated by calmodulin [3]). Inositol-trisphosphate 3-kinase B,
- Trafs: symbol S_122; in cytosol; initial 0; levels 0-1
- alpha_sR: symbol S_123; in cytosol; initial 0; levels 0-1
- Vinc: symbol S_124; in cytosol; initial 0; levels 0-1. Vinculin
- Ral: symbol S_125; in cytosol; initial 0; levels 0-1
- PIP2_45: symbol S_126; in cytosol; initial 0; levels 0-1. Phosphatidylinositol-4,5-biphosphate.
- IL1_TNFR: symbol S_127; in cytosol; initial 0; levels 0-1
- Nck: symbol S_129; in cytosol; initial 0; levels 0-1. NCK adaptor protein 1 UniProt ID: P16333
- PI4K: symbol S_130; in cytosol; initial 0; levels 0-1
- PP2A: symbol S_131; in cytosol; initial 0; levels 0-1. PP2A consists of a common heterodimeric core enzyme, composed of a 36 kDa catalytic subunit (subunit C) and a 65 kDa constant regulatory subunit (PR65 or subunit A), that associates with a variety of regulatory subunits [10]. Proteins that associate with the core dimer include three families of regulatory subunits B (the R2/B/PR55/B55, R3/B''/PR72/PR130/PR59 and R5/B'/B56 families), the 48 kDa variable regulatory
- alpha_1213R: symbol S_132; in cytosol; initial 0; levels 0-1
- Sos: symbol S_133; in cytosol; initial 0; levels 0-1. Son of sevenless homolog 1 (Drosophila) [Homo sapiens (human)] Uniprot ID: Q07889
- Ga_1213: symbol S_135; in cytosol; initial 0; levels 0-1
- Mekk3: symbol S_136; in cytosol; initial 0; levels 0-1. Mitogen-activated protein kinase kinase kinase 3 [Homo sapiens(human)]
- PIP2_34: symbol S_137; in cytosol; initial 0; levels 0-1. Phosphatidylinositol (3,4)-biphosphate.
- AA: symbol S_138; in cytosol; initial 0; levels 0-1. AA is activated by PLA2 [1], Lewis, [5], Akiba, [7], Cummings, [2].

Logical rules
- Gbg_s: level 1 if S_123 = 1 and not (S_23 = 1) and not (S_1 = 1) or S_23 = 1; otherwise 0
   inputs: Gbg_s (inhibits), Gas (dual effect), alpha_sR (activates)
   Gbg_s is an idealized Gbg that specifically binds Gas. Gbg_s is activated by the GPCR alpha-s_R when it is associated with Gas (i.e., when both Gas and Gbg_s are OFF). It is deactivated when Gas is GDP-bound (OFF) (and Gbg_s is OFF) unless they are both OFF and alpha-s_R is ON. If Gas is ON, then Gbg_s is separated and is ON. {[8, 1, 9, 6, 7, 3, 2] }
- DAG: level 1 if S_75 = 1 and S_126 = 1 and not (S_26 = 1 and S_2 = 1) or S_2 = 1 and not (S_26 = 1) or S_33 = 1 and S_126 = 1 and not (S_26 = 1 and S_2 = 1); otherwise 0
   inputs: DGK (inhibits), PLC_g (activates), DAG (dual effect), PLC_B (activates), PIP2_45 (activates)
   Everything that makes IP3 will also make DAG, so either PLC_g or PLC_B can hydrolyze PIP2_45 to IP3; both are AND to PIP2_45 [21, 28, 3, 25, 6, 16, 34, 30, 19, 35, 7, 17, 26, 14, 2, 31, 12, 1, 32, 5, 20] DGK is a negative regulator that inactivates DAG [23, 4, 8, 10, 11]. Although, another way to creat DAG exist through the conversion from PA, DAG synthesized from PA is monoDAG which does not seem to regulate the same effectors as polyDAG which is synthesized from PIP2_45. [8, 11, 10] Therfore, PA is not an input to DAG. Thus, the PA and PLC/PIP2_45 pathways are the two major ways to get DAG.
- IP3R1: level 1 if S_82 = 1 and not (S_119 = 1 and S_3 = 1 and not (S_121 = 1) or S_79 = 1 and S_119 = 1 and S_3 = 1 or S_3 = 1 and S_82 = 1 and S_79 = 1 and not (S_119 = 1) and not (S_38 = 1) and not (S_121 = 1) and not (S_131 = 1)) or S_38 = 1 and not (S_119 = 1 and S_3 = 1 and not (S_121 = 1) or S_79 = 1 and S_119 = 1 and S_3 = 1 or S_131 = 1 and S_3 = 1) or S_121 = 1 and S_119 = 1 and not (S_119 = 1 and S_3 = 1 and not (S_121 = 1) or S_79 = 1 and S_119 = 1 and S_3 = 1); otherwise 0
   inputs: Ca (dual effect), Gbg_i (activates), PKA (dual effect), CaM (dual effect), IP3 (dual effect), IP3R1 (dual effect), PP2A (dual effect)
   IP3R is activated by several pathways. IP3 binding in the presence of Ca activates IP3R [17, 20, 4, 12, 2, 9, 11, 5, 7, 13, 19, 18, 8, 6, 3]. PKC phosphorylates IP3R increasing the affinity of IP3 binding to IP3R, and therefore is not suffucient or required for any activity regulation, and will fall out of the logic [3]. IP3R can be also activated by phosphorylation by PKA [6] OR binding of Gbg_i [10, 14]. The inactivation of IP3R is conducted when Ca AND CAM are present [6, 3]. IP3R can also be inactivated when Ca is present without IP3 [3]. PP2A is a negative regulator that is dominant to PK
- Gaq: level 1 if S_116 = 1 and not (S_4 = 1) and not (S_64 = 1) or S_4 = 1 and not (S_43 = 1) and not (S_75 = 1) and S_64 = 1; otherwise 0
   inputs: RGS (inhibits), Gaq (dual effect), Gbg_q (dual effect), PLC_B (inhibits), alpha_qR (activates)
   The activator of Gaq is the GPCR alpha-q_R [14, 1, 4, 13, 12]. Gaq is activated by alpha-q_R when Gaq is OFF AND Gbg_q is OFF [1, 8, 11, 10, 5, 1, 12]. Gbg_q is a GDI for Gaq, which keeps Gaq OFF when it is OFF [8, 11, 10, 13]. Gaq is deactivated by RGS when Gaq is GTP-bound (i.e., ON) [9, 7, 2, 3, 13]. RGS is in an OR with PLCb [6, 3, 15]. We are requiring RGS OR PLC_B to stimulate the GTPase activity of Gaq, so if Gaq is ON and RGS OR PLCb is OFF, Gaq will stay ON even in the absence of alpha-q_R activation (unless there is an initial condition of Gbg_q OFF) otherwise, RGS and PLC_B would si
- Tab_12: level 1 if S_122 = 1 and not (S_60 = 1); otherwise 0
   inputs: Trafs (activates), p38 (inhibits)
   Tab_1_2 is activated by Trafs [3, 4]. p38 is a dominant negative regulator of Tab_1_2 [2, 1]
- NIK: level 1 if S_129 = 1 or S_89 = 1; otherwise 0
   inputs: TAK1 (activates), Nck (activates)
   DEFAULT CONTENT
- Raf_Loc: level 1 if S_7 = 1 and not (S_105 = 1) or S_118 = 1 and not (S_7 = 1) and S_31 = 1; otherwise 0
   inputs: Raf_DeP (activates), Raf_Loc (dual effect), Raf (inhibits), Ras (activates)
   DEFAULT CONTENT
- SAPK: level 1 if S_106 = 1 and not (S_131 = 1 and S_8 = 1 or S_88 = 1 and S_8 = 1) or S_45 = 1 and not (S_131 = 1 and S_8 = 1 or S_88 = 1 and S_8 = 1); otherwise 0
   inputs: SAPK (inhibits), Sek1 (activates), MKK7 (activates), MKPs (inhibits), PP2A (inhibits)
   MKK7 [10, 32, 4, 33, 12, 17, 28, 9, 20, 31, 19, 15, 21] OR SEK1 [8, 32, 24, 33, 29, 12, 10, 4, 22, 31, 17, 6, 19, 11, 21, 9, 20, 11, 13, 28, 34] activate SAPK. SAPK is deactivated by PP2A [14, 17, 2] OR MKPs [32, 17, 27, 31] when SAPK is ON. They are made dominant.
- PKC_primed: level 1 if S_55 = 1 and not (S_9 = 1) and S_19 = 1 or S_9 = 1 and not (S_55 = 1) or S_19 = 1 and not (S_55 = 1); otherwise 0
   inputs: PKC_primed (dual effect), PKC (dual effect), PDK1 (activates)
   DEFAULT CONTENT
- RalGDS: level 1 if S_123 = 1 and S_50 = 1 and not (S_118 = 1 and S_61 = 1 and S_19 = 1 or S_55 = 1) or S_116 = 1 and S_50 = 1 and not (S_118 = 1 and S_61 = 1 and S_19 = 1 or S_55 = 1) or S_86 = 1 and S_50 = 1 and not (S_118 = 1 and S_61 = 1 and S_19 = 1 or S_55 = 1) or S_132 = 1 and S_50 = 1 and not (S_118 = 1 and S_61 = 1 and S_19 = 1 or S_55 = 1); otherwise 0
   inputs: PKC (inhibits), alpha_iR (activates), alpha_1213R (activates), alpha_sR (activates), B_Arrestin (activates), PDK1 (inhibits), Ras (inhibits), alpha_qR (activates), PIP3_345 (inhibits)
   Ras is a positive regulator of RalGDS, probably by attracting it to the membrane [20, 4, 14, 9, 12, 16, 11, 13, 17, 18, 1, 15, 2, 6, 10]. Once at the membrane, interaction with PDK1 releases an auto-inhibition [2]. While there is some data indicating that Ras is sufficient for RalGDS activation, that may be an artifact due to overexpression [2], so we will have Ras and PDK1 in an AND. PIP3_345 will be an input for RalGDS to indicate that the PDK1 interaction happens at the membrane (see information for PDK1). Phosphorylation by PKC is a suppressor of RalGDS [2], and it will be made dominant. A
- B_Parvin: level 1 if S_25 = 1; otherwise 0
   inputs: ILK (activates)
   ILK is necessary and sufficient to activate B_Parvin. [2, 1]
- Gab1: level 1 if S_13 = 1 and S_41 = 1 and S_61 = 1 and not (S_112 = 1) or S_65 = 1 and S_41 = 1 and not (S_13 = 1) and not (S_112 = 1); otherwise 0
   inputs: EGFR (activates), Gab1 (dual effect), Grb2 (activates), SHP2 (inhibits), PIP3_345 (activates)
   Grb2 is a positive regulator and is necessary for the recruitment of Gab1 to the EGF receptor {[11, 12, 9, 2, 8, 6]. EGFR is a necessery positive regulator of Gab1 {[3, 10, 1, 4, 11, 8]}. PIP3_345 is also a positive regulator on the recruitment level, but only to prolong the activation of Gab1 {[14, 18, 6]}. SHP2 is a dominant negative regulator {[7, 4, 12, 16, 8]}. In summary, if Gab1 is OFF, EGFR AND Grb2 will turn it ON. If Gab1 is ON, EGFR AND PIP3_345 will keep it ON.
- Csk: level 1 if S_107 = 1 and (not (S_38 = 1) and not (S_82 = 1) and not (S_64 = 1) and not (S_57 = 1) and not (S_112 = 1) or S_38 = 1 or S_82 = 1 or S_64 = 1 or S_57 = 1) or S_93 = 1 and S_99 = 1 and S_107 = 1 and not (S_112 = 1); otherwise 0
   inputs: PKA (dual effect), Gbg_i (dual effect), Gbg_q (dual effect), Src (activates), Cbp (activates), Gbg_1213 (dual effect), Fak (activates), SHP2 (inhibits)
   Cbp is a required positive regulator of Csk[14, 8, 16], thus the following activators are in an AND with Cbp. Fak AND Src also activate Csk by Paxillin phosphorylation [2, 5, 10]. PKA [1, 9, 6] OR Gbg_i OR Gbg_12_13 OR Gbg_q [13, 6, 12] are also positive regulators of Csk. SHP2 is a negative regulator, dominant to Fak AND Src activators [7].
- Palpha_sR: level 1 if S_123 = 1 and S_62 = 1; otherwise 0
   inputs: alpha_sR (activates), GRK (activates)
   DEFAULT CONTENT
- Rap1: level 1 if S_38 = 1 and S_99 = 1 and S_28 = 1 and (not (S_120 = 1) or not (S_18 = 1)) or S_21 = 1 and S_99 = 1 and S_28 = 1 and (not (S_120 = 1) or not (S_18 = 1)); otherwise 0
   inputs: Gai (inhibits), PKA (activates), Src (activates), cAMP (activates), Rap1 (inhibits), CaMK (activates)
   Rap1 is activated by cAMP [16, 17, 9, 3, 11, 4, 13], and the ability of cAMP to activate Rap1 has been shown to require Src AND PKA [2, 14]. Thus, cAMP, Src, and {PKA OR CaMK} are in a three-way AND. CaMK is OR with PKA because they phosphorylate the same site [10]. This may also explain why PKA is not necessary to activate Rap1 [3]. Gai is a negative regulator of Rap1 through RapGAP [6, 8] which is not included in the network. Since the negative regulation is through GAP activity, Gai will be dominant and turn Rap1 OFF only when Rap1 is ON.
- PDK1: level 1 if S_90 = 1 or S_99 = 1; otherwise 0
   inputs: Src (activates), p90RSK (activates)
   PIP2_34 [6, 24, 11, 12, 31, 27, 2] OR PIP3_345 [27, 2, 4, 30, 25, 9, 11, 7, 3, 16, 12, 17, 14, 31, 22, 23, 21] are required only to localize PDK1. However, PDK1 has (different) activity in the cytosol and the membrane, so PI3P-mediate localization does not determine the ON/OFF status of PDK1. This means that, from a logical perspective, PI3P's are not inputs to PDK1. Thus, in order to discriminate 'ON in the cytosol' from 'ON in the membrane,' PDK1 and PI3P's will appear as inputs to the appropriate nodes and PI3P's will not appear as inputs to PDK1. As far as the logical inputs to PDK1, it ha
- AC: level 1 if S_58 = 1 and S_17 = 1 and S_82 = 1 and S_23 = 1; otherwise 0
   inputs: Integrins (activates), Gbg_i (activates), ECM (activates), Gas (activates)
   AC in the model is based on AC 4 and AC 7 because of their wide-spread distribution. Gas stimulates AC [18, 7, 3, 20, 12, 5, 13], Gai does not inhibit AC 4 or 7 [13, 16] so it is not included as an input. Gbg_i stimulates AC 4 and 7 [13, 19], but only in conjunction with GTP-bound Gas [19, 12, 8]. We are defining AC as ON at the activity level achieved when both Gas and Gbg are ON, so they are in an AND. PKC can stimulate AC 4 or 7, but it does not appear to be necessary for AC 4 or 7 activation [13, 16] so it is included as an input but it drops out of the logic. Moreover, cAMP/PKA pathway is
- CaMK: level 1 if S_109 = 1 and S_79 = 1; otherwise 0
   inputs: CaMKK (activates), CaM (activates), PP2A (inhibits)
   CamKK and CaM are activatiors of CaMK [2, 5, 4, 8], in an AND relationship [5]. PP2A is a negative regulator [7, 1, 6, 3, 4], but is not dominant to the stimulators above [5].
- MKK6: level 1 if S_89 = 1 and S_97 = 1 or S_36 = 1 and S_97 = 1 or S_69 = 1 and S_97 = 1 or S_30 = 1 and S_97 = 1 or S_92 = 1 and S_97 = 1 or S_95 = 1 and S_97 = 1; otherwise 0
   inputs: ASK1 (activates), PAK (activates), Tpl2 (activates), TAK1 (activates), Mekk4 (activates), TAO_12 (activates), MLK3 (activates)
   TAK1 [8, 7, 12, 4, 9] OR Mekk4 [4, 6] OR MLK3 [10, 12, 2] OR PAK [6, 3] OR TAO_1_2 [14] OR Tpl2 [6] can activate MKK6. ASK1 can also activate MKK6 [8, 10, 12, 4, 1, 15, 5, 6], and since ASK1 is required for p38/SAPK activation, ASK1 will be in an AND with the other activators.
- Gas: level 1 if S_1 = 1 and S_23 = 1 and not (S_43 = 1) or S_123 = 1 and not (S_1 = 1) and not (S_38 = 1) and not (S_23 = 1); otherwise 0
   inputs: RGS (inhibits), PKA (inhibits), Gbg_s (dual effect), Gas (dual effect), alpha_sR (activates)
   The activator of Gas is the GPCR alpha-s_R [17, 1, 3, 12, 11]. Gbg_is a GDI for Gas, which keeps Gas OFF when it is OFF [7, 9, 8, 12]. PKA is a negative regulator [5, 1, 13], as is RGS [10, 6, 2, 15, 18, 12]. Gas is activated by alpha-s_R when Gas is OFF AND Gbg_is OFF AND PKA is OFF [1, 7, 9, 8, 5, 11, 13]. Gas is deactivated by RGS when Gas is GTP-bound (i.e., ON) [10, 6, 2, 4, 12]. Although PKA is a negative regulator, it only affects the initial activation of Gas, so PKA only affects Gas when Gas is OFF [5, 1, 11, 13]. We are requiring RGS to stimulate the GTPase activity of Gas, so if Gas
- MLK2: level 1 if S_56 = 1 and S_8 = 1 or S_91 = 1 and S_8 = 1; otherwise 0
   inputs: Cdc42 (activates), SAPK (activates), Rac (activates)
   MLK2 is activated by Rac OR Cdc42 [6, 4, 2]. SAPK phosphorylates MLK2 and appears to be necessary for MLK2-activated apoptosis [3, 5]. However, with no negative regulators of MLK2 activity described, we will not make SAPK sufficient for MLK2 activation.
- ILK: level 1 if S_61 = 1; otherwise 0
   inputs: PIP3_345 (activates)
   ILK activation requires PIP3_345 [12, 2, 4, 13, 6]. It also requires phosphorylation on ser343, but the kinase for that is unknown so that requirement will need to be omitted [6]. With PIP3_345 activation, ILK is ON and can signal to AKT and GSK3 [6]. However, Integrins need to be ON for ILK to signal to alpha and beta Parvin and participate in focal adhesions dynamics [8, 1, 5, 11, 9, 7]. Thus, integrin stimulation of ILK amounts to a second ON state. Since each node can only have one ON state, integrins will be an input (in an AND relation with ILK) to the Parvins to indicate the two forms o
- DGK: level 1 if S_99 = 1 and S_119 = 1 and S_40 = 1 or S_41 = 1 or S_55 = 1 and S_2 = 1; otherwise 0
   inputs: Ca (activates), PA (activates), Src (activates), PKC (activates), EGFR (activates), DAG (activates)
   EGFR [3, 6], Src [6], PKC [3, 6, 2], Ca [6, 2] and PA [6] can activate DGK. However, there are multiple isozymes of DGK that are regulated differently. [3, 6]. Our network will reflect activation pathways by EGFR [3, 6] OR (PKC AND DAG) [3] OR (Ca AND PA AND Src) [6, 2].
- Trx: level 1 if S_122 = 1 or S_87 = 1; otherwise 0
   inputs: Trafs (activates), Stress (activates)
   Trx will be called OFF when it is reduced and ON when it is oxidized. It is normally OFF (reduced) and is turned on by Stress (particularly oxidative stress) [1]
- cAMP: level 1 if S_28 = 1 and not (S_59 = 1) or S_20 = 1 and not (S_59 = 1); otherwise 0
   inputs: cAMP (activates), PDE4 (inhibits), AC (activates)
   Activation (creation) of cAMP is through AC [2, 1, 11, 10]. PDE4 is a negative regulator of cAMP, and we are making it dominant based on the strong localization of PDE4 (by B_Arrestin binding) to the site of cAMP production [9, 13, 3].
- PI3K: level 1 if S_108 = 1 or S_41 = 1 and S_99 = 1 or S_13 = 1 or S_118 = 1 or S_93 = 1 or S_82 = 1; otherwise 0
   inputs: Crk (activates), Gbg_i (activates), EGFR (activates), Src (activates), Gab1 (activates), Ras (activates), Fak (activates)
   Ras can activate PI3K [10, 13, 9, 79, 11, 86, 29, 77, 60, 47, 24, 22, 66, 64, 42, 31, 69, 15, 35, 81, 67, 76, 3, 61, 72, 46, 31, 61, 69]. Src [26, 52, 14, 80, 38] AND EGFR [41, 12, 85, 21, 23, 14, 27, 76, 34, 84] can activate PI3K. Src and EGFR are in an AND since Src phosphorylation of EGFR creates a separate activation state of EGFR (see EGFR or PLC_g) [27, 41, 52, 14, 62, 51, 83]. Gbg_i can activate PI3K [45, 14, 30, 24, 8, 54, 42, 71]. Fak can activate PI3K [59, 4, 6, 22, 73, 57, 32, 39]. Crk can activate PI3K [1, 25]. Gab1 [41, 5, 34, 16, 55, 75, 34, 69, 78, 58] can activate PI3K. Rab1 ma
- TAO_12: level 1 if S_87 = 1; otherwise 0
   inputs: Stress (activates)
   TAO_1_2 is activated by stress {[1]-all}
- Raf_DeP: level 1 if S_31 = 1 and not (S_7 = 1) or S_131 = 1 and not (S_31 = 1) and S_100 = 1; otherwise 0
   inputs: Raf_DeP (dual effect), Raf_Loc (inhibits), Raf_Rest (activates), PP2A (activates)
   DEFAULT CONTENT
- AND_34: level 1 if S_80 = 1; otherwise 0
   inputs: Cas (activates)
   AND_3_4 is positively regulated by Cas [2, 3, 4, 5, 1].
- PLC_g: level 1 if S_93 = 1 and not (S_40 = 1) and not (S_41 = 1) and not (S_138 = 1) and not (S_61 = 1) and S_99 = 1 or S_99 = 1 and S_93 = 1 and S_61 = 1 or S_41 = 1 and S_61 = 1 and not (S_40 = 1 and not (S_99 = 1) and not (S_93 = 1) and S_138 = 1); otherwise 0
   inputs: PA (inhibits), EGFR (dual effect), Src (dual effect), AA (dual effect), Fak (dual effect), PIP3_345 (dual effect)
   PA [17, 23, 3], AA [17, 23], and {Fak [15, 5, 24, 20] AND EGFR [8, 6, 17, 19, 13, 2, 25, 28] AND Src [19, 1, 10, 14, 18, 11, 27]} are positive regulators and in an OR. After EGFR autophosphorylates (i.e., turns ON), Src is recruited and hyperphosphorylates EGFR, creating a second level of activation of the EGFR that allows EGFR to activate PLC_g (as well as Shc and PI3K). Since EGFR can only have one ON state (which in this model is defined as autophosphorylated EGFR, see EGFR), Src will become an input to PLC_g in an AND with EGFR. Finally, PIP3_345 is AND with EGFR AND Src [28].